EC 6.4.1.2: acetyl-CoA carboxylase (BRENDA) (part 1 of 18)
Reaction: ATP + acetyl-CoA + HCO3- = ADP + phosphate + malonyl-CoA
Class: Ligases > Forming carbon-carbon bonds > Ligases that form carbon-carbon bonds (only sub-subclass identified to date)
Synonyms: ACACA, ACC, ACC-1, ACC-2, ACC1, Acc1p, ACC2, AccA, ACCalpha, ACCase, ACCase 1, ACCB, Acetyl CoA carboxylase, Acetyl coenzyme A carboxylase, acetyl coenzyme A carboxylase alpha, acetyl-CoA carboxylase, acetyl-CoA carboxylase 1, acetyl-CoA carboxylase 2, acetyl-CoA carboxylase A, acetyl-CoA carboxylase alpha, acetyl-CoA carboxylase B, acetyl-CoA carboxylase-2, acetyl-CoA carboxylase-alpha, acetyl-CoA-carboxylase, acetyl-CoA/propionyl-CoA carboxylase, Acetyl-coenzyme A carboxylase, acetyl-coenzyme-A carboxylase, acetylCoA carboxylase, BCCP1, BCCP2, CAC1A, CAC1B, Carboxylase, acetyl coenzyme A, Hfa1p, More
BRENDA pathways: CO2 fixation in Crenarchaeota; biotin biosynthesis; lipid metabolism; methylaspartate cycle
KEGG pathways: Biosynthesis of secondary metabolites; Fatty acid biosynthesis; Glyoxylate and dicarboxylate metabolism; Microbial metabolism in diverse environments; Propanoate metabolism; Pyruvate metabolism; Valine, leucine and isoleucine degradation
MetaCyc pathways: 3-hydroxypropanoate cycle; 3-hydroxypropanoate/4-hydroxybutanate cycle; anaerobic energy metabolism (invertebrates, mitochondrial); fatty acid biosynthesis initiation (type I); jadomycin biosynthesis; methylaspartate cycle; propanoyl CoA degradation I

Protein:
- Escherichia coli, Arabidopsis sp., Acidianus brierleyi, Rattus norvegicus, Brassica napus, Hordeum vulgare, Persea americana, Petroselinum crispum, Ricinus communis, Triticum aestivum, Zea mays, Anser anser, Yarrowia lipolytica, Saccharomyces cerevisiae, Oryctolagus cuniculus, Gallus gallus, Bacillus cereus, Bos taurus, Corynebacterium glutamicum, Lactiplantibacillus plantarum, Mycobacterium avium, Mycolicibacterium phlei, Pigeon, Pseudomonas citronellolis, Spinacia oleracea, Arabidopsis thaliana, Cyclotella cryptica, Medicago sativa, Canis lupus familiaris, Macaca mulatta, Mesocricetus auratus, Anabaena sp., Homo sapiens, Mammalia, Metazoa, Pseudomonas sp., Pisum sativum, Ustilago maydis, Nicotiana tabacum, Ovis aries, Festuca rubra, Dicentrarchus labrax, Chloroflexus aurantiacus, Chloroflexus aurantiacus OK-70-fl / DSM 636, Acidianus infernus, Acidianus infernus So4a / DSM 3191, Metallosphaera sedula, Metallosphaera sedula TH2 / ATCC 51363 / DSM 5348, Sulfuracidifex metallicus, Sulfuracidifex metallicus Kra23 / DSM 6482, Myxococcus xanthus, Mus musculus, Glycine max, Pyricularia grisea, Pyricularia grisea Guy11, Streptomyces coelicolor, Caenorhabditis briggsae, Caenorhabditis elegans, Caenorhabditis elegans W09B6, Drosophila melanogaster, Oryza sativa, Schizosaccharomyces pombe, Toxoplasma gondii, Bacillus subtilis, Escherichia coli MG1655, Staphylococcus aureus, Solanum tuberosum, Lolium rigidum, Trypanosoma brucei, Acinetobacter baumannii, Klebsiella pneumoniae, Saccharomyces cerevisiae BY4742 [Li 1992, Bao 1997, Ishii 1997, Thampy 1988, Hellyer 1986, Slabas 1985, Nikolau 1984, Finlayson 1983, Egin-Bühler 1983, Abdel-Halim 1982, Rainwater 1982, Nielsen 1981, Mishina 1981, Sumper 1981, Hardie 1981, Ahmad 1981, Tanabe 1981, Egin-Buhler 1980, Hardie 1978, Mackall 1978, Ahmad 1978, Miller 1975, Inoue 1975, Alberts 1972, Mohan 1980]
- further papers [Choi 1997, Egli 1993, Thampy 1989, Roessler 1990, Shorrosh 1994, Rendina 1990, Sumida 1996, Thampy 1991, Brownsey 1997, Moule 1992, Rose-Kahn 1990, Motel 1993, Trumble 1995, Lill 1991, Dehaye 1994, Nenortas 1996, Bailey 1995, Chapman-Smith 1997, Chapman-Smith 1994, Shorrosh 1995, Roesler 1994, Al-Feel 1992, Abu-Elheiga 1995, Ke 1997, Choi 1995]
- further papers [Barber 1995, Price 2003, Dias 2003, Hugler 2003, Menendez 1999, Kimura 2000, Davis 2001, Zhang 2001, Levert 2002, Reverdatto 1999, Focke 2003, Zhang 2003, Baez-Saldana 2004, Weatherly 2004, Diacovich 2004, Barber 2005, Sasaki 2004, Tong 2005, James 2004, Freiberg 2004, Lee 2004, Zhang 2004b, Chen 2007, Brownsey 2006, Bilder 2006]
- further papers [Clark 2006, Clark 2007, Wright 2006, Yu 2007, Cheng 2007, Ray 2009, Gybina 2008, Swierczynski 2008, Benson 2008, Kaushik 2009, Haque 2009, Chonan 2009, Corbett 2010, Chen 2009, Scaglia 2009, Arabolaza 2010, Chonan 2010, Chonan 2011, Bengtsson 2011, Keil 2010, Spencer 2011, Vigueira 2011, Li 2011, Bourrellier 2010, Alves 2011]
- further papers [Galdieri 2012, Runguphan 2014]
- 'Notts-A1'-resistant biotype and strain Rothamsted; Alopecurus myosuroides [Price 2003]
- 2 isoforms: non-mesophyll chloroplast form and mesophyll chloroplast form; Zea mays [Herbert 1994]
- 2 lines of seeds: 9686 and Wayne; Glycine max [Charles 1986a, Charles 1986b]
- 84 French black-grass field samples; Alopecurus myosuroides [Petit 2010]
- C57BL/6J mice; Mus musculus, Mus musculus C57/BL6J [Chen 2009]
- C57BL/6J mice, isozymes ACC1 and ACC2; Mus musculus [Shinde 2008]
- Chinese sprangletop; Dinebra chinensis [Pornprom 2006]
- DSM 6482; Sulfuracidifex metallicus [Hugler 2003]
- acetyl-CoA carboxylase and propionyl-CoA carboxylase are different enzymes; Euglena gracilis [Watanabe 1988]
- black grass, an arable weed, 297 populations distributed across six countries in central Europe and the Turkey; Alopecurus myosuroides [Delye 2010]
- cv. Alaska, light and dark-adapted plants; Pisum sativum [Kozaki 1999]
- cv. Desiree; Solanum tuberosum [Klaus 2004]
- cv. Lambert; Glycine max [Plank 2001]
- diclofop-resistant and diclofop-susceptible biotype; Lolium multiflorum [Evenson 1994]
- genes HFA1 and ACC1; Saccharomyces cerevisiae, Saccharomyces cerevisiae X2180-1A [Hoja 2004]
- herbicide-sensitive and herbicide-resistant biotypes; Eleusine indica, Setaria viridis [Shukla 2004]
- insulin resistant strain JCR:LA-cp and wild type rats; Rattus norvegicus [Atkinson 2002]
- isozyme ACC1; Arabidopsis thaliana [Klaus 2004]
- isozymes ACC1 and ACC2; Homo sapiens [Cao 2008]
- major isoform ACCase 1 and a minor isoform ACCase 2; Zea mays [Herbert 1996]
- male C57Bl6/J mice, isozymes ACC1 and ACC2; Mus musculus [Schreurs 2009]
- male Fischer rats; Rattus norvegicus [Thampy 2000]
- male Sprangue-Dawley rats; Rattus norvegicus [Tomas 2002]
- male Wistar Hannover rats; Rattus norvegicus [Cesquini 2008]
- male Wistar rats; Rattus norvegicus [Boone 2000, Chen 2009]
- male mice; Mus musculus [Oh 2005]
- male sprague-dawley rats; Rattus norvegicus [Park 2002]
- obese Zucker rat; Rattus norvegicus [Bengtsson 2011]
- puffer fish; Takifugu rubripes [Barber 2005]
- seed samples collected across France; Alopecurus myosuroides [Delye 2008]
- single gene; Ciona intestinalis [Barber 2005]
- the activities of EC 6.4.1.2 and EC 6.4.1.3 are located on a single protein; Rhizobium etli, Rhizobium etli 12-53 [Dunn 2004]
- two isozymes Acc1 and Acc2; Homo sapiens, Mus musculus, Rattus norvegicus [Tong 2005]
- wild type BC1/7 RR and mutant BC1/7 rr; Pisum sativum [Bettey 1992]
- zebrafish; Danio rerio [Barber 2005]
- A0A1Z2RP41, A0A1Z2RP62, A0A1Z2RP64 (A0A1Z2RP41: isoform Acc1b; A0A1Z2RP62: isoform Acc1a; A0A1Z2RP64: isoform Acc2); Amphidinium carterae [Haq 2017]
- A0A218MYE7; Digitaria sanguinalis [Laforest 2017]

References:
[Li 1992] Li, S.J.; Cronan, J.E. The gene encoding the biotin carboxylase subunit of Escherichia coli acetyl-CoA carboxylase (1992), J. Biol. Chem., 267, 855-863.
[Bao 1997] Bao, X.; Shorrosh, B.S.; Ohlrogge, J.B. Isolation and characterization of an Arabidopsis biotin carboxylase gene and its promoter (1997), Plant Mol. Biol., 35, 539-550.
[Ishii 1997] Ishii, M.; Miyake, T.; Satoh, T.; Sugiyama, H.; Oshima, Y.; Kodama, T.; Igarashi, Y. Autotrophic carbon dioxide fixation in Acidianus brierleyi (1997), Arch. Microbiol., 166, 368-371.
[Thampy 1988] Thampy, K.G.; Wakil, S.J. Regulation of acetyl-coenzyme A carboxylase. I. Purification and properties of two forms of acetyl-coenzyme A carboxylase from rat liver (1988), J. Biol. Chem., 263, 6447-6453.
[Hellyer 1986] Hellyer, A.; Bambridge, H.E.; Slabas, A.R. Plant acetyl-CoA carboxylase (1986), Biochem. Soc. Trans., 14, 565-568.
[Charles 1986a] Charles, D.J.; Cherry, J.H. Purification and characterization of acetyl-CoA carboxylase from developing soybean seeds (1986), Phytochemistry, 25, 1067-1071.
[Charles 1986b] Charles, D.J.; Hasegawa, P.M.; Cherry, J.H. Characterization of acetyl-CoA carboxylase in the seed of two soybean genotypes (1986), Phytochemistry, 25, 55-59.
[Slabas 1985] Slabas, A.R.; Hellyer, A. Rapid purification of a high molecular weight subunit polypeptide form of rape seed acetyl CoA carboxylase (1985), Plant Sci., 39, 177-182.
[Nikolau 1984] Nikolau, B.J.; Hawke, J.C. Purification and characterization of maize leaf acetyl-coenzyme A carboxylase (1984), Arch. Biochem. Biophys., 228, 86-96.
[Finlayson 1983] Finlayson, S.A.; Dennis, D.T. Acetyl-coenzyme A carboxylase from the developing endosperm of Ricinus communis. I. Isolation and characterization (1983), Arch. Biochem. Biophys., 225, 576-585.
[Egin-Bühler 1983] Egin-Bühler, B.; Ebel, J. Improved purification and further characterization of acetyl-CoA carboxylase from cultured cells of parsley (Petroselinum hortense) (1983), Eur. J. Biochem., 133, 335-339.
[Abdel-Halim 1982] Abdel-Halim, M.N.; Yousufzai, S.Y.K. Inhibition of acetyl-CoA carboxylase by a high molecular weight protein in rat liver (1982), Z. Naturforsch. C, 37, 308-313.
[Rainwater 1982] Rainwater, D.L.; Kolattukudy, P.E. Purification and characterization of acyl-CoA carboxylase from the goose uropygial gland which produces multimethyl-branched acids and evidence for its identity with avian acetyl-CoA carboxylase (1982), Arch. Biochem. Biophys., 213, 372-383.
[Nielsen 1981] Nielsen, N.C. Acetyl-CoA carboxylase from chloroplasts and cytosol of higher plants. EC 6.4.1.2 Acetyl-CoA:carbon-dioxide ligase (ADP-forming) (1981), Methods Enzymol., 71, 44-55.
[Mishina 1981] Mishina, M.; Kamiryo, T.; Numa, S. Acetyl-CoA carboxylase from Candida lipolytica. EC 6.4.1.2 Acetyl-CoA:carbon-dioxide ligase (ADP-forming) (1981), Methods Enzymol., 71, 37-44.
[Sumper 1981] Sumper, M. Acetyl-CoA carboxylase from yeast (1981), Methods Enzymol., 71, 34-37.
[Hardie 1981] Hardie, D.G.; Guy, P.S.; Cohen, P. Acetyl-CoA carboxylase and fatty acid synthase from lactating rabbit and rat mammary gland (1981), Methods Enzymol., 71, 26-33.
[Ahmad 1981] Ahmad, F.; Ahmad, P.M. Acetyl-CoA carboxylase from rat mammary gland (including an additional step yielding fatty acid synthase) (1981), Methods Enzymol., 71, 16-26.
[Tanabe 1981] Tanabe, T.; Nakanishi, S.; Hashimoto, T.; Ogiwara, H.; Nikawa, J.I.; Numa, S. Acetyl-CoA carboxylase from rat liver. EC 6.4.1.2 Acetyl-CoA:carbon-dioxide ligase (ADP-forming) (1981), Methods Enzymol., 71, 5-16.
[Egin-Buhler 1980] Egin-Buhler, B.; Loyal, R.; Ebel, J. Comparison of acetyl-CoA carboxylases from parsley cell cultures and wheat germ (1980), Arch. Biochem. Biophys., 203, 90-100.
[Hardie 1978] Hardie, D.G.; Cohen, P. Purification and physicochemical properties of fatty acid synthetase and acetyl-CoA carboxylase from lactating rabbit mammary gland (1978), Eur. J. Biochem., 92, 25-34.
[Mackall 1978] Mackall, J.C.; Lane, M.D.; Leonard, K.R.; Pendergast, M.; Kleinschmidt, A.K. Subunit size and paracrystal structure of avian liver acetyl-CoA carboxylase (1978), J. Mol. Biol., 123, 595-606.
[Ahmad 1978] Ahmad, F.; Ahmad, P.M.; Pieretti, L.; Watters, G.T. Purification and subunit structure of rat mammary gland acetyl coenzyme A carboxylase (1978), J. Biol. Chem., 253, 1733-1737.
[Miller 1975] Miller, A.L.; Levy, H.R. Acetyl-CoA carboxylase from rat mammary gland (1975), Methods Enzymol., 35B, 11-17.
[Inoue 1975] Inoue, H.; Lowenstein, J.M. Acetyl coenzyme A carboxylase from rat liver (1975), Methods Enzymol., 35B, 3-11.
[Alberts 1972] Alberts, A.W.; Vagelos, P. R. Acyl-CoA carboxylase (1972), The Enzymes, 3rd Ed. (Boyer, P. D. , ed. ), 6, 37-82.
[Mohan 1980] Mohan, S.B.; Kekwick, R.G.O. Acetyl-coenzyme A carboxylase from avocado (Persea americana) plastids and spinach (Spinacia oleracea) chloroplasts (1980), Biochem. J., 187, 667-676.
[Choi 1997] Choi, J.K.; Ke, J.; McKean, A.L.; Weaver, L.M.; Wen, T.N.; Sun, J.; Diez, T.; Yu, F.; Guan, X.; Wurtele, E.S.; Nikolau, B.J. Molecular biology of biotin-containing enzymes required in lipid metabolism (1997), Physiol. Biochem. Mol. Biol. Plant Lipids (Proc. Int. Symp. Plant Lipids), 12, 363-367.
[Egli 1993] Egli, M.A.; Gegenbach, B.G.; Gronwald, J.W.; Somers, D.A.; Wyse, D.L. Characterization of maize acetyl-coenzyme A carboxylase (1993), Plant Physiol., 101, 499-506.
[Bettey 1992] Bettey, M.; Ireland, R.J.; Smith, A.M. Purification and characterization of acetyl CoA carboxylase from developing pea embryos (1992), J. Plant Physiol., 140, 513-520.
[Evenson 1994] Evenson, K.J.; Gronwald, J.W.; Wyse, D.L. Purification and characterization of acetyl-coenzyme A carboxylase from diclofop-resistant and -susceptible Lolium multiflorum (1994), Plant Physiol., 105, 671-680.
[Thampy 1989] Thampy, K.G. Formation of malonyl coenzyme A in rat heart. Identification and purification of an isozyme of A carboxylase from rat heart (1989), J. Biol. Chem., 264, 17631-17634.
[Roessler 1990] Roessler, P.G. Purification and characterization of acetyl-CoA carboxylase from diatom Cyclotella cryptica (1990), Plant Physiol., 92, 73-78.
[Shorrosh 1994] Shorrosh, B.S.; Dixon, R.A.; Ohlrogge, J.B. Molecular cloning, characterization, and elicitation of acetyl-CoA carboxylase from alfalfa (1994), Proc. Natl. Acad. Sci. USA, 91, 4323-4327.
[Rendina 1990] Rendina, A.R.; Craig-Kennard, A.C.; Beaudoin, J.D.; Breen, M.K. Inhibition of acetyl-coenzyme A carboxylase by two classes of grass-selective herbicides (1990), J. Agric. Food Chem., 38, 1282-1287.
[Sumida 1996] Sumida, K.; Kaneko, H.; Yoshitake, A. Inhibition of animal acetyl-coenzyme A carboxylase by 2-(p-chlorophenoxy)-2-methylpropionic acid and 2-ethylhexanoic acid (1996), Chemosphere, 33, 2201-2207.
[Thampy 1991] Thampy, K.G.; Koshy, A.G. Purification, characterization, and ontogeny of acetyl-CoA carboxylase isozyme of chick embryo brain (1991), J. Lipid Res., 32, 1667-1673.
[Watanabe 1988] Watanabe, F.; Nakano, Y.; Kitaoka, S. Subcellular location and some properties of propionyl-coenzyme A carboxylase in Euglena gracilis Z. (1988), Comp. Biochem. Physiol. B, 89, 565-568.
[Brownsey 1997] Brownsey, R.W.; Zhande, R.; Boone, A.N. Isoforms of acetyl-CoA carboxylase: structures, regulatory properties and metabolic functions (1997), Biochem. Soc. Trans., 25, 1232-1238.
[Moule 1992] Moule, S.K.; Edgell, N.J.; Borthwick, A.C.; Denton, R.M. Coenzyme A is a potent inhibitor of acetyl-CoA carboxylase from rat epididymal fat-pads (1992), Biochem. J., 283, 35-38.
[Herbert 1996] Herbert, D.; Price, L.J.; Alban, C.; Dehaye, L.; Job, D.; Cole, D.J.; Pallett, K.E.; Harwood, J.L. Kinetic studies on two isoforms of acetyl-CoA carboxylase from maize leaves (1996), Biochem. J., 318, 997-1006.
[Rose-Kahn 1990] Rose-Kahn, G.; Bar-Tana, J. Inhibition of rat liver acetyl-CoA carboxylase by beta, beta -tetramethyl-substituted hexadecanedioic acid (MEDICA 16) (1990), Biochim. Biophys. Acta, 1042, 259-264.
[Motel 1993] Motel, A.; Gunther, S.; Clauss, M.; Kobek, K.; Focke, M.; Lichtenthaler, H.K. Studies on the inhibition of biotin-containing carboxylases by acetyl-CoA carboxylase inhibitors (1993), Z. Naturforsch. C, 48, 294-300.
[Trumble 1995] Trumble, G.E.; Smith, M.A.; Winder, W.W. Purification and characterization of rat skeletal muscle acetyl-CoA carboxylase (1995), Eur. J. Biochem., 231, 192-198.
[Lill 1991] Lill, U.; Kollmann-Koch, A.; Bibinger, A.; Eggerer, H. Inhibitors of metabolic reactions. Scope and limitation of acyl-CoA-analogue CoA-thioethers (1991), Eur. J. Biochem., 198, 767-773.
[Dehaye 1994] Dehaye, L.; Alban, C.; Job, C.; Douce, R.; Job, D. Kinetics of the two forms of acetyl-CoA carboxylase from Pisum sativum. Correlation of the substrate specificity of the enzymes and sensitivity towards aryloxyphenoxypropionate herbicides (1994), Eur. J. Biochem., 225, 1113-1123.
[Nenortas 1996] Nenortas, E.; Beckett, D. Purification and characterization of intact and truncated forms of the Escherichia coli biotin carboxyl carrier subunit of acetyl-CoA carboxylase (1996), J. Biol. Chem., 271, 7559-7567.
[Bailey 1995] Bailey, A.; Keon, J.; Owen, J.; Hargreaves, J. The ACC1 gene, encoding acetyl-CoA carboxylase, is essential for growth in Ustilago maydis (1995), Mol. Gen. Genet., 249, 191-201.
[Chapman-Smith 1997] Chapman-Smith, A.; Forbes, B.E.; Wallace, J.C.; Cronan, J.E. Covalent modification of an exposed surface turn alters the global conformation of the biotin carrier domain of Escherichia coli acetyl-CoA carboxylase (1997), J. Biol. Chem., 272, 26017-26022.
[Chapman-Smith 1994] Chapman-Smith, A.; Turner, D.L.; Cronan, J.E.; Morris, T.W.; Wallace, J.C. Expression, biotinylation and purification of a biotin-domain peptide from the biotin carboxy carrier protein of Escherichia coli acetyl-CoA carboxylase (1994), Biochem. J., 302, 881-887.
[Shorrosh 1995] Shorrosh, B.S.; Roesler, K.R.; Shintani, D.; van de Loo, F.J.; Ohlrogge, J.B. Structural analysis, plastid localization, and expression of the biotin carboxylase subunit of acetyl-coenzyme A carboxylase from tobacco (1995), Plant Physiol., 108, 805-812.
[Roesler 1994] Roesler, K.R.; Shorrosh, B.S.; Ohlrogge, J.B. Structure and expression of an Arabidopsis acetyl-coenzyme A carboxylase gene (1994), Plant Physiol., 105, 611-617.
[Al-Feel 1992] Al-Feel, W.; Chirala, S.S.; Wakil, S.J. Cloning of the yeast FAS3 gene and primary structure of yeast acetyl-CoA carboxylase (1992), Proc. Natl. Acad. Sci. USA, 89, 4538-4538.
[Abu-Elheiga 1995] Abu-Elheiga, L.; Jayakumar, A.; Baldini, A.; Chirala, S.S.; Wakil, S.J. Human acetyl-CoA carboxylase: characterization, molecular cloning, and evidence for two isoforms (1995), Proc. Natl. Acad. Sci. USA, 25, 4011-4015.
[Ke 1997] Ke, J.; Choi, J.K.; Smith, M.; Horner, H.T.; Nikolau, B.J.; Wurtele, E.S. Structure of the CAC1 gene and in situ characterization of its expression. The Arabidopsis thaliana gene coding for the biotin-containing subunit of the plastidic acetyl-coenzyme A carboxylase (1997), Plant Physiol., 113, 357-365.
[Choi 1995] Choi, J.K.; Yu, F.; Wurtele, E.S.; Nikolau, B.J. Molecular cloning and characterization of the cDNA coding for the biotin-containing subunit of the chloroplastic acetyl-coenzyme A carboxylase (1995), Plant Physiol., 109, 619-625.
[Barber 1995] Barber, M.C.; Travers, M.T. Cloning and characterisation of multiple acetyl-CoA carboxylase transcripts in ovine adipose tissue (1995), Gene, 154, 271-275.
[Herbert 1994] Herbert, D.; Alban, C.; Cole, D.J.; Pallett, K.E.; Harwood, J.L. Characteristics of two forms of acetyl-CoA carboxylase from maize leaves (1994), Biochem. Soc. Trans., 22, 261S.
[Park 2002] Park, H.; Kaushik, V.K.; Constant, S.; Prentki, M.; Przybytkowski, E.; Ruderman, N.B.; Saha, A.K. Coordinate regulation of malonyl-CoA decarboxylase, sn-glycerol-3-phosphate acyltransferase, and acetyl-CoA carboxylase by AMP-activated protein kinase in rat tissues in response to exercise (2002), J. Biol. Chem., 277, 32571-32577.
[Kozaki 1999] Kozaki, A.; Sasaki, Y. Light-dependent changes in redox status of the plastidic acetyl-CoA carboxylase and its regulatory component (1999), Biochem. J., 339, 541-546.
[Price 2003] Price, L.J.; Herbert, D.; Moss, S.R.; Cole, D.J.; Harwood, J.L. Graminicide insensitivity correlates with herbicide-binding co-operativity on acetyl-CoA carboxylase isoforms (2003), Biochem. J., 375, 415-423.
[Dias 2003] Dias, J.; Arzel, J.; Aguirre, P.; Corraze, G.; Kaushik, S. Growth and hepatic acetyl coenzyme-A carboxylase activity are affected by dietary protein level in European seabass (Dicentrarchus labrax) (2003), Comp. Biochem. Physiol. B, 135, 183-196.
[Atkinson 2002] Atkinson, L.L.; Kelly, S.E.; Russell, J.C.; Bar-Tana, J.; Lopaschuk, G.D. MEDICA 16 inhibits hepatic acetyl-CoA carboxylase and reduces plasma triacylglycerol levels in insulin-resistant JCR: LA-cp rats (2002), Diabetes, 51, 1548-1555.
[Hugler 2003] Hugler, M.; Krieger, R.S.; Jahn, M.; Fuchs, G. Characterization of acetyl-CoA/propionyl-CoA carboxylase in Metallosphaera sedula. Carboxylating enzyme in the 3-hydroxypropionate cycle for autotrophic carbon fixation (2003), Eur. J. Biochem., 270, 736-744.
[Menendez 1999] Menendez, C.; Bauer, Z.; Huber, H.; Gad'on, N.; Stetter, K.O.; Fuchs, G. Presence of acetyl coenzyme A (CoA) carboxylase and propionyl-CoA carboxylase in autotrophic Crenarchaeota and indication for operation of a 3-hydroxypropionate cycle in autotrophic carbon fixation (1999), J. Bacteriol., 181, 1088-1098.
[Kimura 2000] Kimura, Y.; Miyake, R.; Tokumasu, Y.; Sato, M. Molecular cloning and characterization of two genes for the biotin carboxylase and carboxyltransferase subunits of acetyl coenzyme A carboxylase in Myxococcus xanthus (2000), J. Bacteriol., 182, 5462-5469.
[Davis 2001] Davis, M.S.; Cronan, J.E., Jr. Inhibition of Escherichia coli acetyl coenzyme A carboxylase by acyl-acyl carrier protein (2001), J. Bacteriol., 183, 1499-1503.
[Boone 2000] Boone, A.N.; Chan, A.; Kulpa, J.E.; Brownsey, R.W. Bimodal activation of acetyl-CoA carboxylase by glutamate (2000), J. Biol. Chem., 275, 10819-10825.
[Zhang 2001] Zhang, Y.; Yin, L.; Hillgartner, F.B. Thyroid hormone stimulates acetyl-CoA carboxylase-a transcription in hepatocytes by modulating the composition of nuclear receptor complexes bound to a thyroid hormone response element (2001), J. Biol. Chem., 276, 974-983.
[Levert 2002] Levert, K.L.; Waldrop, G.L.; Stephens, J.M. A biotin analog inhibits acetyl-CoA carboxylase activity and adipogenesis (2002), J. Biol. Chem., 277, 16347-16350.
[Thampy 2000] Thampy, G.K.; Haas, M.J.; Mooradian, A.D. Troglitazone stimulates acetyl-CoA carboxylase activity through a post-translational mechanism (2000), Life Sci., 68, 699-708.
[Plank 2001] Plank, D.W.; Gengenbach, B.G.; Gronwald, J.W. Effect of iron on activity of soybean multi-subunit acetyl-coenzyme A carboxylase (2001), Physiol. Plant., 112, 183-194.
[Reverdatto 1999] Reverdatto, S.; Beilinson, V.; Nielsen, N.C. A multisubunit acetyl coenzyme A carboxylase from soybean (1999), Plant Physiol., 119, 961-978.
[Focke 2003] Focke, M.; Gieringer, E.; Schwan, S.; Jaensch, L.; Binder, S.; Braun, H.P. Fatty acid biosynthesis in mitochondria of grasses: Malonyl-coenzyme A is generated by a mitochondrial-localized acetyl-coenzyme A carboxylase (2003), Plant Physiol., 133, 875-884.
[Tomas 2002] Tomas, E.; Tsao, T.S.; Saha, A.K.; Murrey, H.E.; Zhang Cc, C.; Itani, S.I.; Lodish, H.F.; Ruderman, N.B. Enhanced muscle fat oxidation and glucose transport by ACRP30 globular domain: acetyl-CoA carboxylase inhibition and AMP-activated protein kinase activation (2002), Proc. Natl. Acad. Sci. USA, 99, 16309-16313.
[Zhang 2003] Zhang, H.; Yang, Z.; Shen, Y.; Tong, L. Crystal structure of the carboxyltransferase domain of acetyl-coenzyme A carboxylase (2003), Science, 299, 2064-2067.
[Baez-Saldana 2004] Baez-Saldana, A.; Zendejas-Ruiz, I.; Revilla-Monsalve, C.; Islas-Andrade, S.; Cardenas, A.; Rojas-Ochoa, A.; Vilches, A.; Fernandez-Mejia, C. Effects of biotin on pyruvate carboxylase, acetyl-CoA carboxylase, propionyl-CoA carboxylase, and markers for glucose and lipid homeostasis in type 2 diabetic patients and nondiabetic subjects (2004), Am. J. Clin. Nutr., 79, 238-243.
[Weatherly 2004] Weatherly, S.C.; Volrath, S.L.; Elich, T.D. Expression and characterization of recombinant fungal acetyl-CoA carboxylase and isolation of a soraphen-binding domain (2004), Biochem. J., 380, 105-110.
[Diacovich 2004] Diacovich, L.; Mitchell, D.L.; Pham, H.; Gago, G.; Melgar, M.M.; Khosla, C.; Gramajo, H.; Tsai, S.C. Crystal structure of the beta-subunit of acyl-CoA carboxylase: structure-based engineering of substrate specificity (2004), Biochemistry, 43, 14027-14036.
[Dunn 2004] Dunn, M.F.; Araiza, G.; Mora, J. Biochemical characterization of a Rhizobium etli monovalent cation-stimulated acyl-coenzyme A carboxylase with a high substrate specificity constant for propionyl-coenzyme A (2004), Microbiology, 150, 399-406.
[Barber 2005] Barber, M.C.; Price, N.T.; Travers, M.T. Structure and regulation of acetyl-CoA carboxylase genes of metazoa (2005), Biochim. Biophys. Acta, 1733, 1-28.
[Sasaki 2004] Sasaki, Y.; Nagano, Y. Plant acetyl-CoA carboxylase: structure, biosynthesis, regulation, and gene manipulation for plant breeding (2004), Biosci. Biotechnol. Biochem., 68, 1175-1184.
[Tong 2005] Tong, L. Acetyl-coenzyme A carboxylase: crucial metabolic enzyme and attractive target for drug discovery (2005), Cell. Mol. Life Sci., 62, 1784-1803.
[Shukla 2004] Shukla, A.; Nycholat, C.; Subramanian, M.V.; Anderson, R.J.; Devine, M.D. Use of resistant ACCase mutants to screen for novel inhibitors against resistant and susceptible forms of ACCase from grass weeds (2004), J. Agric. Food Chem., 52, 5144-5150.
[Hoja 2004] Hoja, U.; Marthol, S.; Hofmann, J.; Stegner, S.; Schulz, R.; Meier, S.; Greiner, E.; Schweizer, E. HFA1 encoding an organelle-specific acetyl-CoA carboxylase controls mitochondrial fatty acid synthesis in Saccharomyces cerevisiae (2004), J. Biol. Chem., 279, 21779-21786.
[James 2004] James, E.S.; Cronan, J.E. Expression of two Escherichia coli acetyl-CoA carboxylase subunits is autoregulated (2004), J. Biol. Chem., 279, 2520-2527.
[Freiberg 2004] Freiberg, C.; Brunner, N.A.; Schiffer, G.; Lampe, T.; Pohlmann, J.; Brands, M.; Raabe, M.; Habich, D.; Ziegelbauer, K. Identification and characterization of the first class of potent bacterial acetyl-CoA carboxylase inhibitors with antibacterial activity (2004), J. Biol. Chem., 279, 26066-26073.
[Lee 2004] Lee, S.S.; Jeong, W.J.; Bae, J.M.; Bang, J.W.; Liu, J.R.; Harn, C.H. Characterization of the plastid-encoded carboxyltransferase subunit (accD) gene of potato (2004), Mol. Cells, 17, 422-429.
[Klaus 2004] Klaus, D.; Ohlrogge, J.B.; Neuhaus, H.E.; Dormann, P. Increased fatty acid production in potato by engineering of acetyl-CoA carboxylase (2004), Planta, 219, 389-396.
[Oh 2005] Oh, W.; Abu-Elheiga, L.; Kordari, P.; Gu, Z.; Shaikenov, T.; Chirala, S.S.; Wakil, S.J. Glucose and fat metabolism in adipose tissue of acetyl-CoA carboxylase 2 knockout mice (2005), Proc. Natl. Acad. Sci. USA, 102, 1384-1389.
[Zhang 2004b] Zhang, H.; Tweel, B.; Li, J.; Tong, L. Crystal structure of the carboxyltransferase domain of acetyl-coenzyme A carboxylase in complex with CP-640186 (2004), Structure, 12, 1683-1691.
[Chen 2007] Chen, J.; Jeppesen, P.B.; Nordentoft, I.; Hermansen, K. Stevioside improves pancreatic beta-cell function during glucotoxicity via regulation of acetyl-CoA carboxylase (2007), Am. J. Physiol. Endocrinol. Metab., 292, E1906-E1916.
[Brownsey 2006] Brownsey, R.W.; Boone, A.N.; Elliott, J.E.; Kulpa, J.E.; Lee, W.M. Regulation of acetyl-CoA carboxylase (2006), Biochem. Soc. Trans., 34, 223-227.
[Bilder 2006] Bilder, P.; Lightle, S.; Bainbridge, G.; Ohren, J.; Finzel, B.; Sun, F.; Holley, S.; Al-Kassim, L.; Spessard, C.; Melnick, M.; Newcomer, M.; Waldrop, G.L. The structure of the carboxyltransferase component of acetyl-CoA carboxylase reveals a zinc-binding motif unique to the bacterial enzyme (2006), Biochemistry, 45, 1712-1722.
[Clark 2006] Clark, R.F.; Zhang, T.; Xin, Z.; Liu, G.; Wang, Y.; Hansen, T.M.; Wang, X.; Wang, R.; Zhang, X.; Frevert, E.U.; Camp, H.S.; Beutel, B.A.; Sham, H.L.; Gu, Y.G. Structure-activity relationships for a novel series of thiazolyl phenyl ether derivatives exhibiting potent and selective acetyl-CoA carboxylase 2 inhibitory activity (2006), Bioorg. Med. Chem. Lett., 16, 6078-6081.
[Clark 2007] Clark, R.F.; Zhang, T.; Wang, X.; Wang, R.; Zhang, X.; Camp, H.S.; Beutel, B.A.; Sham, H.L.; Gu, Y.G. Phenoxy thiazole derivatives as potent and selective acetyl-CoA carboxylase 2 inhibitors: Modulation of isozyme selectivity by incorporation of phenyl ring substituents (2007), Bioorg. Med. Chem. Lett., 17, 1961-1965.
[Wright 2006] Wright, T.C.; Cant, J.P.; Brenna, J.T.; McBride, B.W. Acetyl CoA carboxylase shares control of fatty acid synthesis with fatty acid synthase in bovine mammary homogenate (2006), J. Dairy Sci., 89, 2552-2558.
[Pornprom 2006] Pornprom, T.; Mahatamnuchoke, P.; Usui, K. The role of altered acetyl-CoA carboxylase in conferring resistance to fenoxaprop-P-ethyl in Chinese sprangletop (Leptochloa chinensis (L.) Nees) (2006), Pest Manag. Sci., 62, 1109-1115.
[Yu 2007] Yu, Q.; Collavo, A.; Zheng, M.Q.; Owen, M.; Sattin, M.; Powles, S.B. Diversity of acetyl-coenzyme A carboxylase mutations in resistant Lolium populations: evaluation using clethodim (2007), Plant Physiol., 145, 547-558.
[Cheng 2007] Cheng, D.; Chu, C.H.; Chen, L.; Feder, J.N.; Mintier, G.A.; Wu, Y.; Cook, J.W.; Harpel, M.R.; Locke, G.A.; An, Y.; Tamura, J.K. Expression, purification, and characterization of human and rat acetyl coenzyme A carboxylase (ACC) isozymes (2007), Protein Expr. Purif., 51, 11-21.
[Ray 2009] Ray, H.; Suau, F.; Vincent, A.; Dalla Venezia, N. Cell cycle regulation of the BRCA1/acetyl-CoA-carboxylase complex (2009), Biochem. Biophys. Res. Commun., 378, 615-619.
[Shinde 2008] Shinde, P.; Srivastava, S.K.; Odedara, R.; Tuli, D.; Munshi, S.; Patel, J.; Zambad, S.P.; Sonawane, R.; Gupta, R.C.; Chauthaiwale, V.; Dutt, C. Synthesis of spiro[chroman-2,4-piperidin]-4-one derivatives as acetyl-CoA carboxylase inhibitors (2008), Bioorg. Med. Chem. Lett., 19, 949-953.
[Gybina 2008] Gybina, A.A.; Prohaska, J.R. Copper deficiency results in AMP-activated protein kinase activation and acetyl-CoA carboxylase phosphorylation in rat cerebellum (2008), Brain Res., 1204, 69-76.
[Cao 2008] Cao, C.; Lu, S.; Kivlin, R.; Wallin, B.; Card, E.; Bagdasarian, A.; Tamakloe, T.; Chu, W.M.; Guan, K.L.; Wan, Y. AMP-activated protein kinase contributes to UV- and H2O2-induced apoptosis in human skin keratinocytes (2008), J. Biol. Chem., 283, 28897-28908.
[Cesquini 2008] Cesquini, M.; Stoppa, G.R.; Prada, P.O.; Torsoni, A.S.; Romanatto, T.; Souza, A.; Saad, M.J.; Velloso, L.A.; Torsoni, M.A. Citrate diminishes hypothalamic acetyl-CoA carboxylase phosphorylation and modulates satiety signals and hepatic mechanisms involved in glucose homeostasis in rats (2008), Life Sci., 82, 1262-1271.
[Swierczynski 2008] Swierczynski, J.; Goyke, E.; Korczynska, J.; Jankowski, Z. Acetyl-CoA carboxylase and fatty acid synthase activities in human hypothalamus (2008), Neurosci. Lett., 444, 209-211.
[Delye 2008] Delye, C.; Matejicek, A.; Michel, S. Cross-resistance patterns to ACCase-inhibiting herbicides conferred by mutant ACCase isoforms in Alopecurus myosuroides Huds. (black-grass), re-examined at the recommended herbicide field rate (2008), Pest Manag. Sci., 64, 1179-1186.
[Benson 2008] Benson, B.K.; Meades, G.J.; Grove, A.; Waldrop, G.L. DNA inhibits catalysis by the carboxyltransferase subunit of acetyl-CoA carboxylase: implications for active site communication (2008), Protein Sci., 17, 34-42.
[Kaushik 2009] Kaushik, V.K.; Kavana, M.; Volz, J.M.; Weldon, S.C.; Hanrahan, S.; Xu, J.; Caplan, S.L.; Hubbard, B.K. Characterization of recombinant human acetyl-CoA carboxylase-2 steady-state kinetics (2009), Biochim. Biophys. Acta, 1794, 961-967.
[Haque 2009] Haque, T.S.; Liang, N.; Golla, R.; Seethala, R.; Ma, Z.; Ewing, W.R.; Cooper, C.B.; Pelleymounter, M.A.; Poss, M.A.; Cheng, D. Potent biphenyl- and 3-phenyl pyridine-based inhibitors of acetyl-CoA carboxylase (2009), Bioorg. Med. Chem. Lett., 19, 5872-5876.
[Chonan 2009] Chonan, T.; Oi, T.; Yamamoto, D.; Yashiro, M.; Wakasugi, D.; Tanaka, H.; Ohoka-Sugita, A.; Io, F.; Koretsune, H.; Hiratate, A. (4-Piperidinyl)-piperazine: a new platform for acetyl-CoA carboxylase inhibitors (2009), Bioorg. Med. Chem. Lett., 19, 6645-6648.
[Corbett 2010] Corbett, J.W.; Freeman-Cook, K.D.; Elliott, R.; Vajdos, F.; Rajamohan, F.; Kohls, D.; Marr, E.; Zhang, H.; Tong, L.; Tu, M.; Murdande, S.; Doran, S.D.; Houser, J.A.; Song, W.; Jones, C.J.; Coffey, S.B.; Buzon, L.; Minich, M.L.; Dirico, K.J.; Tapley, S.; McPherson, R.K.; Sugarman, E.; Harwood, H.J.; Esler, W. Discovery of small molecule isozyme non-specific inhibitors of mammalian acetyl-CoA carboxylase 1 and 2 (2010), Bioorg. Med. Chem. Lett., 20, 2383-2388.
[Schreurs 2009] Schreurs, M.; van Dijk, T.H.; Gerding, A.; Havinga, R.; Reijngoud, D.J.; Kuipers, F. Soraphen, an inhibitor of the acetyl-CoA carboxylase system, improves peripheral insulin sensitivity in mice fed a high-fat diet (2009), Diabetes Obes. Metab., 11, 987-991.
[Chen 2009] Chen, C.H.; Chang, M.Y.; Lin, Y.S.; Lin, D.G.; Chen, S.W.; Chao, P.M. A herbal extract with acetyl-coenzyme A carboxylase inhibitory activity and its potential for treating metabolic syndrome (2009), Metab. Clin. Exp., 58, 1297-1305.
[Delye 2010] Delye, C.; Michel, S.; Berard, A.; Chauvel, B.; Brunel, D.; Guillemin, J.P.; Dessaint, F.; Le Corre, V. Geographical variation in resistance to acetyl-coenzyme A carboxylase-inhibiting herbicides across the range of the arable weed Alopecurus myosuroides (black-grass) (2010), New Phytol., 186, 1005-1017.
[Petit 2010] Petit, C.; Bay, G.; Pernin, F.; Delye, C. Prevalence of cross- or multiple resistance to the acetyl-coenzyme A carboxylase inhibitors fenoxaprop, clodinafop and pinoxaden in black-grass (Alopecurus myosuroides Huds.) in France (2010), Pest Manag. Sci., 66, 168-177.
[Scaglia 2009] Scaglia, N.; Chisholm, J.W.; Igal, R.A. Inhibition of stearoyl-CoA desaturase-1 inactivates acetyl-CoA carboxylase and impairs proliferation in cancer cells: role of AMPK (2009), PLoS ONE, 4, e6812.
[Arabolaza 2010] Arabolaza, A.; Shillito, M.E.; Lin, T.W.; Diacovich, L.; Melgar, M.; Pham, H.; Amick, D.; Gramajo, H.; Tsai, S.C. Crystal structures and mutational analyses of acyl-CoA carboxylase beta subunit of Streptomyces coelicolor (2010), Biochemistry, 49, 7367-7376.
[Chonan 2010] Chonan, T.; Tanaka, H.; Yamamoto, D.; Yashiro, M.; Oi, T.; Wakasugi, D.; Ohoka-Sugita, A.; Io, F.; Koretsune, H.; Hiratate, A. Design and synthesis of disubstituted (4-piperidinyl)-piperazine derivatives as potent acetyl-CoA carboxylase inhibitors (2010), Bioorg. Med. Chem. Lett., 20, 3965-3968.
[Chonan 2011] Chonan, T.; Wakasugi, D.; Yamamoto, D.; Yashiro, M.; Oi, T.; Tanaka, H.; Ohoka-Sugita, A.; Io, F.; Koretsune, H.; Hiratate, A. Discovery of novel (4-piperidinyl)-piperazines as potent and orally active acetyl-CoA carboxylase 1/2 non-selective inhibitors: F-Boc and triF-Boc groups are acid-stable bioisosteres for the Boc group (2011), Bioorg. Med. Chem., 19, 1580-1593.
[Bengtsson 2011] Bengtsson, C.; Blaho, S.; Saitton, D.B.; Brickmann, K.; Broddefalk, J.; Davidsson, O.; Drmota, T.; Folmer, R.; Hallberg, K.; Hallen, S.; et al. Design of small molecule inhibitors of acetyl-CoA carboxylase 1 and 2 showing reduction of hepatic malonyl-CoA levels in vivo in obese Zucker rats (2011), Bioorg. Med. Chem., 19, 3039-3053.
[Keil 2010] Keil, S.; Mueller, M.; Zoller, G.; Haschke, G.; Schroeter, K.; Glien, M.; Ruf, S.; Focken, I.; Herling, A.W.; Schmoll, D. Identification and synthesis of novel inhibitors of acetyl-CoA carboxylase with in vitro and in vivo efficacy on fat oxidation (2010), J. Med. Chem., 53, 8679-8687.
[Spencer 2011] Spencer, C.M.; Schafer, X.L.; Moorman, N.J.; Munger, J. Human cytomegalovirus induces the activity and expression of acetyl-coenzyme A carboxylase, a fatty acid biosynthetic enzyme whose inhibition attenuates viral replication (2011), J. Virol., 85, 5814-5824.
[Vigueira 2011] Vigueira, P.A.; Paul, K.S. Requirement for acetyl-CoA carboxylase in Trypanosoma brucei is dependent upon the growth environment (2011), Mol. Microbiol., 80, 117-132.
[Li 2011] Li, X.; Ilarslan, H.; Brachova, L.; Qian, H.R.; Li, L.; Che, P.; Wurtele, E.S.; Nikolau, B.J. Reverse-genetic analysis of the two biotin-containing subunit genes of the heteromeric acetyl-coenzyme A carboxylase in Arabidopsis indicates a unidirectional functional redundancy (2011), Plant Physiol., 155, 293-314.
[Bourrellier 2010] Bourrellier, A.; Valot, B.; Guillot, A.; Ambard-Bretteville, F.; Vidal, J.; Hodges, M. Chloroplast acetyl-CoA carboxylase activity is 2-oxoglutarate-regulated by interaction of PII with the biotin carboxyl carrier subunit (2010), Proc. Natl. Acad. Sci. USA, 107, 502-507.
[Alves 2011] Alves, J.; Westling, L.; Peters, E.C.; Harris, J.L.; Trauger, J.W. Cloning, expression, and enzymatic activity of Acinetobacter baumannii and Klebsiella pneumoniae acetyl-coenzyme A carboxylases (2011), Anal. Biochem., 417, 103-111.
[Galdieri 2012] Galdieri, L.; Vancura, A. Acetyl-CoA carboxylase regulates global histone acetylation (2012), J. Biol. Chem., 287, 23865-23876.
[Haq 2017] Haq, S.; Bachvaroff, T.; Place, A. Characterization of acetyl-CoA carboxylases in the basal dinoflagellate Amphidinium carterae (2017), Mar. Drugs, 15, e149 .
[Laforest 2017] Laforest, M.; Soufiane, B.; Simard, M.J.; Obeid, K.; Page, E.; Nurse, R.E. Acetyl-CoA carboxylase overexpression in herbicide-resistant large crabgrass (Digitaria sanguinalis) (2017), Pest Manag. Sci., 73, 2227-2235 .
[Runguphan 2014] Runguphan, W.; Keasling, J. Metabolic engineering of Saccharomyces cerevisiae for production of fatty acid-derived biofuels and chemicals (2014), Metab. Eng., 21, 103-113 .